Pathway: UDP-N-acetyl-alpha-D-glucosamine biosynthesis
Organism: Frankia casuarinae (strain DSM 45818 / CECT 9043 / HFP020203 / CcI3)

Class: Nucleotide-sugar biosynthesis

Sub-pathway: N-acetyl-alpha-D-glucosamine 1-phosphate from alpha-D-glucosamine 6-phosphate (route II)
Step 2 of 2: Bifunctional protein GlmU, gene glmU (Francci3_3961), UniProt Q2J5Y1, EC 2.7.7.23, 2.3.1.157
  alpha-D-glucosamine 1-phosphate + acetyl-CoA = N-acetyl-alpha-D-glucosamine 1-phosphate + CoA + H(+) [RHEA:13725]
  N-acetyl-alpha-D-glucosamine 1-phosphate + UTP + H(+) = UDP-N-acetyl-alpha-D-glucosamine + diphosphate [RHEA:13509]
  Cofactors: Mg(2+)
  Location: Cytoplasm
  Function: Catalyzes the last two sequential reactions in the de novo biosynthetic pathway for UDP-N-acetylglucosamine (UDP-GlcNAc). The C-terminal domain catalyzes the transfer of acetyl group from acetyl coenzyme A to glucosamine-1-phosphate (GlcN-1-P) to produce N-acetylglucosamine-1-phosphate (GlcNAc-1-P), which is converted into UDP-GlcNAc by the transfer of uridine 5-monophosphate (from uridine 5-triphosphate), a reaction catalyzed by the N-terminal domain.
  Evidence for the pathway: by sequence model

Sub-pathway: UDP-N-acetyl-alpha-D-glucosamine from N-acetyl-alpha-D-glucosamine 1-phosphate
Step 1 of 1: Bifunctional protein GlmU, gene glmU (Francci3_3961), UniProt Q2J5Y1, EC 2.7.7.23, 2.3.1.157
  alpha-D-glucosamine 1-phosphate + acetyl-CoA = N-acetyl-alpha-D-glucosamine 1-phosphate + CoA + H(+) [RHEA:13725]
  N-acetyl-alpha-D-glucosamine 1-phosphate + UTP + H(+) = UDP-N-acetyl-alpha-D-glucosamine + diphosphate [RHEA:13509]
  Cofactors: Mg(2+)
  Location: Cytoplasm
  Evidence for the pathway: by sequence model
